Beta-carotene biosynthesis in Sordaria macrospora (strain ATCC MYA-333 / DSM 997 / K(L3346) / K-hell)

Class: Carotenoid biosynthesis

Member: Bifunctional lycopene cyclase/phytoene synthase, gene SMAC_01277, UniProt D1Z4K7, EC 5.5.1.19, 2.5.1.32
  all-trans-lycopene = gamma-carotene [RHEA:32219]
  gamma-carotene = all-trans-beta-carotene [RHEA:32239]
  2 (2E,6E,10E)-geranylgeranyl diphosphate => 15-cis-phytoene + 2 diphosphate [RHEA:34475]
  2 (2E,6E,10E)-geranylgeranyl diphosphate => (1R,2R,3R)-prephytoene diphosphate + diphosphate [RHEA:22296]
  (1R,2R,3R)-prephytoene diphosphate => 15-cis-phytoene + diphosphate [RHEA:34479]
  Location: Membrane; Multi-pass membrane protein
  Evidence for the pathway: by similarity
